# LexA regulon

Organism: Marinomonas sp. MWYL1
Source: RegPrecise 3
Regulator type: Transcription factor
Regulation mode: repressor
Size: 14 genes in 11 operons
Method: comparative genomics reconstruction; positions are relative to the first gene's start codon

Regulated operons:
- recA. Site: TACTGTTTTTATATACAGTA at -87 (score 6). Genes: recA (Mmwyl1_3732): Recombinase A.
- recN. Site: TACTGTATAAATAACCATAT at -50 (score 5.6). Genes: recN (Mmwyl1_3966): DNA repair protein RecN.
- dinB. Site: AACTGTGTTTTTATACAGTA at -37 (score 5.3). Genes: dinB (Mmwyl1_3784): DNA polymerase IV (EC 2.7.7.7).
- lexA. Site: TGCTGTATATAATAACAGTA at -44 (score 5.8). Genes: lexA (Mmwyl1_2117): SOS-response repressor and protease LexA (EC 3.4.21.88).
- yebG. Site: AACTGTATATTTATACAGTA at -42 (score 6.2). Genes: yebG (Mmwyl1_3691): SOS regulon DNA damage-inducible protein.
- ruvC-ruvA-ruvB. Site: GGCTGTTGAAATATACAGTA at -43 (score 5). Genes: ruvC (Mmwyl1_2188): Crossover junction endodeoxyribonuclease RuvC (EC 3.1.22.4); ruvA (Mmwyl1_2189): Holliday junction DNA helicase RuvA; ruvB (Mmwyl1_2190): Holliday junction DNA helicase RuvB.
- umuD-umuC. Site: TACTGTATATCTATACAGTA at -35 (score 6). Genes: umuD (Mmwyl1_1981): DNA polymerase V, subunit UmuD; umuC (Mmwyl1_1982): DNA polymerase V, subunit UmuC.
- umuD. Site: TACTGTACGAATATACAGTC at -34 (score 5.6). Genes: umuD (Mmwyl1_2469): DNA polymerase V, subunit UmuD.
- PF04055. Site: TACTGTTTATATATACAGCA at -34 (score 6). Genes: PF04055 (Mmwyl1_0398): DNA repair photolyase.
- topB. Site: TACTGTATATATAAACAGTA at -29 (score 6.5). Genes: topB (Mmwyl1_3275): DNA topoisomerase III (EC 5.99.1.2).
- uvrA. Site: TACTGTAAAAATAGACAGTT at -73 (score 5.7). Genes: uvrA (Mmwyl1_4249): Excinuclease ABC subunit A.

Biological process: SOS response
Effector: DNA damage
Regulator family: LexA
Regulator locus tag: Mmwyl1_2117
Regulog: LexA - Oceanospirillales/Alteromonadales
